Organism: Homo sapiens
Modification: cleavage

Substrates and sites (the sources may list a subunit or partner of the modifying enzyme):
- CASP14: Ile152 [HPRD; PMID 12200134]
- CDK5R1: Phe98 [HPRD; PMID 10830966]
- F2R: Lys32 [SIGNOR; PMID 10978167]; Lys76 [SIGNOR; PMID 10978167]
- F2RL1: Phe59 [SIGNOR; PMID 10978167]
- ITGB3: Ala761 [HPRD; PMID 7592818]; Thr767 [HPRD; PMID 7592818]; Tyr773 [HPRD; PMID 7592818]; Phe780 [HPRD; PMID 7592818]; Tyr785 [HPRD; PMID 7592818]
- SPTAN1: Tyr1176 [HPRD; PMID 8993318]
- TP53: Thr18 [HPRD; PMID 12432277]; Ser20 [HPRD; PMID 12432277]

Enzyme: CAPN1
Protein name: Calpain-1 catalytic subunit